Organism: Nicotiana attenuata
Source: GreenCells
Tissue: corolla

Markers from single-cell data (mRNA) (881):
- LOC109212569
- A4A49_27802
- LOC109230780
- LOC109241277
- LOC109219539
- LOC109226263
- LOC109231073
- LOC109241675
- LOC109213434
- LOC109213839
- LOC109235712
- LOC109244066
- LOC109223740
- LOC109243130
- LOC109219490
- LOC109207984
- LOC109214746
- LOC109215775
- LOC109244199
- LOC109240584 (probable methyltransferase PMT2)
- LOC109232217
- LOC109220654
- LOC109211726
- LOC109237059
- LOC109221126
- LOC109241338
- LOC109220499
- LOC109224030
- LOC109213933
- LOC109209815
- LOC109205714
- LOC109240114
- LOC109231901
- LOC109207434 (glucan endo-1,3-beta-glucosidase 8-like)
- A4A49_22741
- LOC109213417
- LOC109241819
- LAT52_3
- LOC109225807
- LOC109215562 (receptor-like protein kinase ANXUR1)
- LOC109228557
- LOC109209780
- LOC109241823
- LOC109210053
- LOC109232987
- LOC109211046
- LOC109240046
- LOC109237955
- LOC109225498
- LOC109227556
- LOC109229698
- LOC109233239 (MLO-like protein 9)
- LOC109234511
- LOC109234436
- LOC109240476
- LOC109219263
- LOC109213000
- UXS4_3
- LOC109237674
- LOC109233476
- LOC109239444
- LOC109232895
- LOC109224448
- LOC109225532 (uncharacterized LOC109225532)
- LOC109239119 (dihydroceramide fatty acyl 2-hydroxylase FAH2-like)
- LOC109236980
- LOC109239492
- LOC109209330
- A4A49_22578
- LOC109236227
- LOC109233455
- LOC109211316
- LOC109213195
- LOC109234214
- LOC109232948
- LOC109219236
- LOC109214338
- LOC109231831
- LOC109224442
- LOC109211529
- LOC109226742
- LOC109227018
- LOC109240769
- LOC109215022
- LOC109229621
- LOC109235292
- LOC109231754 (beta-glucuronosyltransferase GlcAT14A-like)
- LOC109239363
- LOC109211047
- LOC109208367
- LOC109210953
- LOC109241285
- LOC109225318
- LOC109219691
- LOC109209925
- LOC109233510
- LOC109233536
- LOC109225648
- LOC109208268
- LOC109243837
- LOC109225533
- LOC109217355
- LOC109231320
- LOC109227535
- LOC109207328
- LOC109213803 (sugar transport protein 10-like)
- LOC109239326
- LOC109225323
- LOC109236263
- LOC109213982
- LOC109218986
- LOC109230284
- LOC109212779
- LOC109225215 (cation/H(+) antiporter 15-like)
- LOC109208206
- LOC109243107
- LOC109231135
- LOC109226770
- LOC109207278
- LOC109235548
- LOC109242127
- LOC109213381
- LOC109208854
- LOC109205206 (uncharacterized LOC109205206)
- LOC109244574
- LOC109205205
- LOC109216504
- LOC109211052
- LOC109241489
- LOC109244735
- LOC109236872
- LOC109216877
- LOC109219343
- LOC109242163
- LOC109243553
- LOC109238863
- LOC109217182
- LOC109223409
- LOC109215954
- LOC109232124
- LOC109239499
- LOC109223326
- A4A49_58660
- LOC109223749
- LOC109217921 (olee1-like protein)
- LOC109210903 (L-ascorbate oxidase homolog)
- LOC109216779
- LOC109232872
- LOC109205313
- LOC109226599
- LOC109223925
- LOC109206699 (beta-fructofuranosidase, insoluble isoenzyme 1-like)
- LOC109219464
- LOC109232802
- LOC109244658
- A4A49_23083
- LOC109227261
- LOC109210155
- LOC109234472
- LOC109224514
- LOC109242065
- LOC109242297
- LOC109241642
- LOC109242626
- LOC109239411 (probable sugar phosphate/phosphate translocator At5g25400)
- LOC109211953
- LOC109213029
- LOC109214215
- LOC109217931
- LOC109243203
- LOC109231232
- LOC109208205
- LOC109229688 (potassium channel AKT1-like)
- LOC109222961
- LOC109220261 (pectinesterase-like)
- LOC109240356
- LOC109222871
- LOC109237512
- LOC109211816
- LOC109217354
- LOC109220279
- LOC109213684
- LOC109207031
- LOC109241657
- LOC109243470
- LOC109220290
- LOC109225425
- LOC109233399
- LOC109212710
- LOC109242811
- LOC109213818
- LOC109238166
- LOC109241790
- LOC109230483
- LOC109236192
- LOC109217966
- LOC109208964
- LOC109241984
- LOC109213955
- LOC109241263
- LOC109228279 (PRA1 family protein F3-like)
- LOC109205804
- LOC109211035
- LOC109210910
- LOC109208019
- LOC109230598
- LOC109231231
- LOC109219029
- LOC109216999
- LOC109229182
- LOC109227422
- LOC109213574
- LOC109207577 (uncharacterized LOC109207577)
- LOC109224103
- LOC109231803
- LOC109208804
- PG1_3
- A4A49_12983
- LOC109228195
- LOC109238386
- LOC109236754
- LOC109235207
- LOC109211226
- LOC109223266
- LOC109233341
- LOC109240847
- LOC109241711
- LOC109207420
- LOC109209205
- LOC109244511
- A4A49_10920
- LOC109227818
- LOC109242738
- LOC109212162
- LOC109244805
- LOC109241356
- LOC109229221
- LOC109214308
- LOC109236331 (la-related protein 6B-like)
- LOC109243590
- LOC109225378 (apoptosis-inducing factor homolog B-like)
- LOC109213879
- LOC109237488
- LOC109227164
- LOC109221032
- LOC109206855
- LOC109205976
- LOC109224914
- LOC109212880
- LOC109219646
- LOC109237092
- LOC109208963
- LOC109227497
- LOC109242126
- LOC109220356
- LOC109223826
- LOC109235578
- LOC109245057
- LOC109223917 (uncharacterized LOC109223917)
- LOC109226582
- LOC109220214
- LOC109244577
- LOC109214334
- LOC109224772
- LOC109211138
- LOC109209541
- LOC109215199
- LOC109215355
- LOC109239449
- LOC109213601
- LOC109231037
- LOC109237288
- LOC109227388
- LOC109237272
- LOC109236467
- LOC109226646
- LOC109215723 (uncharacterized LOC109215723)
- LOC109244191
- A4A49_36142
- LOC109237406
- LOC109224998
- LOC109218761
- LOC109213895
- LOC109227511 (pectinesterase-like)
- A4A49_06500
- LOC109215778
- LOC109226773
- LOC109210825
- LOC109242789
- LOC109231347
- LOC109244076
- LOC109230916
- LOC109241089
- LOC109213479
- LOC109242922 (K(+) efflux antiporter 5)
- LOC109205281
- LOC109225780
- LOC109214780 (3-hydroxy-3-methylglutaryl-coenzyme A reductase 1)
- LOC109228206
- LOC109213020
- LOC109232078
- LOC109219177
- LOC109220409
- LOC109234494
- LOC109242894 (vacuole membrane protein KMS1-like)
- LOC109241831
- LOC109220863
- LOC109225438
- LOC109217417
- LOC109215065
- LOC109212182
- LOC109232196
- LOC109226457 (signal recognition particle receptor subunit alpha-like)
- LOC109215993
- LOC109240271
- LOC109213701
- LOC109240444
- LOC109232868
- LOC109217918
- LOC109208675
- LOC109239474
- LOC109243930
- LOC109219397
- LOC109225317
- LOC109229168 (transmembrane 9 superfamily member 1-like)
- LOC109236614
- LOC109214985
- LOC109218871
- LOC109214610
- LOC109213121
- LOC109224677
- LOC109220975
- LOC109226994
- A4A49_05338
- LOC109242813
- LOC109214921
- LOC109238895
- LOC109213501
- LOC109223382 (mitogen-activated protein kinase kinase kinase NPK1-like)
- LOC109230914
- LOC109217385
- LOC109238337
- LOC109244748
- LOC109226570
- LOC109238773
- LOC109237198
- LOC109242650
- LOC109214367
- LOC109225016
- LOC109212085
- LOC109229341
- LOC109216497
- LOC109208889
- LOC109208734 (V-type proton ATPase subunit a2-like)
- LOC109243192 (bZIP transcription factor 17-like)
- LOC109210110
- LOC109213528
- LOC109230280
- LOC109207828
- LOC109223777
- LOC109227195 (uncharacterized LOC109227195)
- LOC109218696
- LOC109220389
- LOC109210504
- LOC109231322
- LOC109227168
- LOC109209927
- LOC109229632
- LOC109243178
- LOC109211001
- LOC109239361
- LOC109241490 (uncharacterized LOC109241490)
- LOC109225525
- LOC109223550
- PME67_0
- LOC109242462
- LOC109228737
- LOC109214173
- LOC109215700
- LOC109236587
- LOC109216236
- LOC109232355 (uncharacterized LOC109232355)
- LOC109229380
- LOC109206684
- LOC109208130
- LOC109218071
- LOC109229712 (uncharacterized LOC109229712)
- LOC109216444
- LOC109214934
- LOC109212171
- LOC109235429
- LOC109223581
- LOC109217088
- LOC109235044
- LOC109226628
- LOC109211193
- LOC109238285
- LOC109207351
- LOC109230577
- LOC109208931
- LOC109235758
- LOC109206210
- LOC109223195
- LOC109221171
- LOC109226257
- LOC109220090 (uncharacterized protein At4g13230-like)
- LOC109238034
- LOC109217897
- LOC109212420
- LOC109216252
- LOC109218487
- LOC109242123 (pectin acetylesterase 8-like)
- LOC109219045 (calcium-dependent protein kinase 24)
- LOC109236266
- LOC109226345
- LOC109214496 (phosphatidylinositol/phosphatidylcholine transfer protein SFH3-like)
- LOC109231030
- LOC109240336 (inositol oxygenase 2-like)
- LOC109238668
- LOC109205361 (haloacid dehalogenase-like hydrolase domain-containing protein Sgpp)
- LOC109241113
- LOC109212729 (alpha-1,4-glucan-protein synthase [UDP-forming] 1-like)
- LOC109223455
- LOC109235072
- LOC109226356
- LOC109225517
- LOC109224847
- LOC109219429 (methionine gamma-lyase-like)
- LOC109235757
- LOC109237081
- LOC109232400
- LOC109212670
- LOC109233837
- A4A49_22848
- LOC109205381
- LOC109216323
- LOC109209737
- LOC109239819
- LOC109209003
- LOC109243042
- LOC109239649
- LOC109223267
- LOC109212931
- LOC109229365
- A4A49_36316
- LOC109224678
- LOC109241977
- A4A49_15168
- LOC109205151
- LOC109223245
- LOC109208961
- LOC109229062
- A4A49_13773
- LOC109240383
- LOC109237224
- LOC109233889
- LOC109242721
- LOC109217940
- LOC109230795
- LOC109231822
- LOC109241304
- LOC109231955
- LOC109221317
- LOC109244584 (myosin-binding protein 7)
- LOC109212038
- A4A49_16569
- LOC109207461
- LOC109224236
- LOC109240728
- LOC109238933
- LOC109228251
- LOC109237405
- LOC109225866
- LOC109219422
- LOC109243886
- LOC109226521
- LOC109234187
- LOC109234287
- LOC109212086
- LOC109236232 (pre-rRNA-processing protein TSR2 homolog)
- LOC109230996
- LOC109216621
- LOC109213561
- LOC109224818
- LOC109238761
- LOC109208403
- LOC109225893
- LOC109212857 (calcium-dependent protein kinase 17-like)
- LOC109240331
- LOC109230812
- LOC109228543
- LOC109240086
- LOC109218959 (rac-like GTP-binding protein RHO1)
- LOC109231790 (uncharacterized LOC109231790)
- LOC109244932
- LOC109236784
- LOC109240684
- PLIM2C_2
- LOC109244074
- LOC109207696
- LOC109225244
- LOC109215629
- LOC109230939
- LOC109242705
- LOC109217512 (rho GDP-dissociation inhibitor 1-like)
- LOC109232219
- LOC109229216
- LOC109215281 (protein SENESCENCE-ASSOCIATED GENE 21, mitochondrial-like)
- LOC109225791
- LOC109226675
- LOC109217298
- LOC109213109
- LOC109206422
- LOC109208775
- LOC109223471
- LOC109240986
- LOC109207077
- LOC109224774
- LOC109219684
- LOC109240448
- LOC109212161
- LOC109240447
- LOC109233375
- LOC109223998
- LOC109245068
- LOC109225000
- LOC109225170
- LOC109225238
- LOC109208351
- LOC109231117
- LOC109226575
- LOC109208445
- LOC109244529
- LOC109217614
- LOC109244026
- LOC109225324 (cycloartenol-C-24-methyltransferase 1-like)
- LOC109228940
- LOC109210141
- LOC109236412
- LOC109242294
- MTP4_1
- LOC109223594
- LOC109219506
- LOC109215465
- LOC109229506 (60S ribosomal protein L10)
- LOC109216293
- LOC109212568
- LOC109209673 (actin-interacting protein 1-2-like)
- LOC109214803
- LOC109221091
- LOC109223402
- LOC109211870
- LOC109208664
- LOC109225303
- LOC109228595
- LOC109216611
- LOC109240930
- LOC109238071
- LOC109234303
- LOC109226867
- LOC109240889
- LOC109233806
- LOC109206257
- LOC109227145 (cation/H(+) antiporter 15-like)
- LOC109227171
- LOC109225750
- LOC109229627
- LOC109240721
- LOC109235672
- LOC109217742
- LOC109232776
- LOC109208562
- LOC109234023
- LOC109240287
- LOC109210939
- LOC109215003
- LOC109226310
- LOC109227347
- LOC109214613
- LOC109235139
- LOC109207242
- LOC109239154
- LOC109206928
- LOC109231847
- LOC109210296 (ABC transporter G family member 28-like)
- LOC109232179
- LOC109243453
- LOC109239944
- LOC109231767
- LOC109230803
- LOC109215136
- LOC109231992
- LOC109210718
- LOC109236334
- LOC109224705
- LOC109208836
- LOC109237571
- LOC109214643
- LOC109212132
- LOC109237773
- A4A49_34385
- LOC109233826
- LOC109205547
- LOC109240428
- LOC109229725
- LOC109231468
- LOC109214518
- LOC109230514
- LOC109227689
- LOC109232265
- LOC109234271
- LOC109235393 (aldehyde oxidase GLOX-like)
- LOC109225723
- LOC109239451
- LOC109208064
- LOC109228231
- LOC109218271
- LOC109210216
- LOC109214786
- LOC109227268
- LOC109212495 (CSC1-like protein At4g02900)
- LOC109228324
- LOC109208529
- LOC109223652
- LOC109241995
- LOC109214656
- LOC109235370
- LOC109213056
- LOC109235740
- LOC109216446
- LOC109226985 (probable serine/threonine-protein kinase At5g41260)
- LOC109231948
- LOC109237589
- LOC109233257
- LOC109226749
- LOC109212008
- CBSDUF3_0
- LOC109228935 (uncharacterized LOC109228935)
- LOC109225493
- LOC109235679 (serine hydroxymethyltransferase 4)
- LOC109239255
- LOC109209437
- LOC109226878 (aluminum-activated malate transporter 4-like)
- LOC109231071
- LOC109223708 (probable myosin-binding protein 5)
- LOC109233314
- LOC109214394
- LOC109216584
- LOC109236505
- LOC109220399
- LOC109215909
- LOC109236901
- LOC109233475
- ATL56
- LOC109208643
- LOC109241254 (putative glycerol-3-phosphate transporter 4)
- LOC109243269
- LOC109238254
- LOC109229078
- LOC109240322
- LOC109243541
- LOC109227452 (tetratricopeptide repeat protein 7A)
- LOC109219200
- LOC109238940
- LOC109226641
- PTEN1_0
- LOC109226303
- LOC109233280
- LOC109220362 (uncharacterized LOC109220362)
- LOC109223796
- LOC109210069
- LOC109211075
- LOC109233034
- LOC109235333
- LOC109228177
- LOC109237532
- LOC109228725
- LOC109233424
- LOC109228981
- LOC109237608 (probable fructokinase-7)
- LOC109230980
- LOC109219171
- LOC109226674 (synaptotagmin-4-like)
- LOC109213333
- LOC109213454
- LOC109240463
- LOC109209503 (piezo-type mechanosensitive ion channel homolog)
- LOC109211584
- LOC109232442
- A4A49_02329
- LOC109211977
- LOC109243200
- LOC109236978
- LOC109225607
- LOC109242987 (uncharacterized LOC109242987)
- LOC109223592
- LOC109224809
- SUD1_1
- LOC109232026
- LOC109219701
- LOC109220048
- LOC109207575
- LOC109244136
- LOC109240875
- LOC109224890
- LOC109216563 (bax inhibitor 1-like)
- LOC109207862
- LOC109244610
- LOC109224953
- A4A49_15710
- LOC109227547
- LOC109229656
- LOC109243182
- LOC109216240
- LOC109229298
- LOC109227248 (cation-chloride cotransporter 1)
- LOC109221267
- LOC109215071
- LOC109208471
- LOC109238913
- LOC109236511
- LOC109241736
- LOC109224703
- LOC109205388
- LOC109214145
- LOC109206063
- LOC109215432 (pollen-specific protein SF21-like)
- LOC109223842
- LOC109228022
- LOC109210325
- LOC109215819
- LOC109236491
- LOC109225646
- LOC109234437
- TFB2
- LOC109243117
- LOC109205504
- LOC109211009
- LOC109237805
- LOC109228209
- LOC109220767
- A4A49_40495
- LOC109223493
- A4A49_24854
- LOC109233925
- LOC109212570
- LOC109218449
- A4A49_15282
- LOC109231662 (uncharacterized LOC109231662)
- LOC109227541
- LOC109213360
- LOC109225407
- LOC109222877
- LOC109244013
- LOC109220050
- LOC109241681
- LOC109208689
- LOC109240403
- LOC109225829
- LOC109211221
- LOC109235151
- OMR1_0
- LOC109216570
- LOC109216340
- LOC109235017 (uncharacterized LOC109235017)
- LOC109213340
- LOC109234076
- LOC109238250
- LOC109215904
- LOC109215787
- LOC109206714
- LOC109239306
- LOC109244011
- ANN5_2
- XI-C_0
- LOC109227427
- LOC109208773
- LOC109237849
- LOC109245070 (probable serine/threonine-protein kinase At1g54610)
- LOC109237151
- LOC109243431
- LOC109205981
- LOC109214118
- LOC109220049
- LOC109242750
- HSC-I
- LOC109225128
- LOC109237966
- LOC109210984
- LOC109214365
- LOC109244955
- LOC109226541 (rho guanine nucleotide exchange factor 8-like)
- LOC109233862
- LOC109205629
- LOC109225849
- LOC109241677
- LOC109216393
- LOC109221060
- LOC109244938
- LOC109243499
- LOC109220032
- LOC109236546
- LOC109243887
- LOC109219052
- LOC109236150 (LIM domain-containing protein PLIM2c)
- LOC109207487
- LOC109206202
- LOC109205401
- LOC109219010
- LOC109233060
- CYP724B1_1
- LOC109241142
- LOC109205632
- LOC109238340
- LOC109226755
- LOC109220383 (plant intracellular Ras-group-related LRR protein 7-like)
- LOC109242040
- LOC109223081
- LOC109227071
- LOC109228328
- LOC109228204
- LOC109208383
- LOC109237319
- LOC109217674
- LOC109236739
- LOC109217290
- A4A49_38701
- LOC109213061
- LOC109212791 (crossover junction endonuclease EME1B)
- LOC109214668
- LOC109224976
- LOC109240227
- LOC109212872
- LOC109231377
- LOC109227360 (rop guanine nucleotide exchange factor 12-like)
- LOC109230748 (E3 ubiquitin-protein ligase RMA3-like)
- A4A49_13918
- LOC109226580
- A4A49_36182
- LOC109223185
- LOC109244246
- LOC109240867
- LOC109219858
- LOC109215163
- LOC109237823
- LOC109213652
- LOC109241434 (putative gamma-glutamylcyclotransferase At3g02910)
- LOC109212973 (mitochondrial fission 1 protein A-like)
- LOC109229348
- LOC109223496
- LOC109217818
- LOC109229653
- LOC109219356
- LOC109238926
- LOC109217755
- LOC109235534
- LOC109226805
- LOC109242617
- LOC109241264
- LOC109226516
- LOC109231919
- LOC109228460
- LOC109228622
- LOC109218712
- LOC109215663
- LOC109216637
- LOC109210422
- LOC109206247
- LOC109237671 (calcium uniporter protein 5, mitochondrial-like)
- LOC109240153
- LOC109242640 (actin)
- LOC109218332
- LOC109228233
- LOC109242455
- LOC109241144
- LOC109237886
- LOC109242152
- LOC109229577 (CASP-like protein 4B1)
- RAPTOR1_1
- LOC109234433
- LOC109241973 (uncharacterized LOC109241973)

Cell type: Pollen, corolla
